# 1-guanidino-1-deoxy-scyllo-inositol-4-phosphate 4-phosphohydrolase
KEGG reaction R03496

## Equation
1-Guanidino-1-deoxy-scyllo-inositol 4-phosphate + H2O <=> 1-Guanidino-1-deoxy-scyllo-inositol + Orthophosphate

## Compounds
- H2O (C00001, H2O)
- Orthophosphate (C00009, H3PO4)
- 1-Guanidino-1-deoxy-scyllo-inositol 4-phosphate (C01294, C7H16N3O8P)
- 1-Guanidino-1-deoxy-scyllo-inositol (C04280, C7H15N3O5)

## Substrate-product pairs
- 1-Guanidino-1-deoxy-scyllo-inositol 4-phosphate / 1-Guanidino-1-deoxy-scyllo-inositol (RC00078)

## Pathways
- Streptomycin biosynthesis (map00521)
- Biosynthesis of secondary metabolites (map01110)

## Enzymes
- guanidinodeoxy-scyllo-inositol-4-phosphatase (EC 3.1.3.40)

## Cross-references
- RHEA: 15780
